rRNA processing

Organism: Homo sapiens
Source: Reactome R-HSA-72312; GO: rRNA processing (GO:0006364)

Part of: Metabolism of RNA
Child pathways:
- rRNA processing in the mitochondrion
- rRNA processing in the nucleus and cytosol

Each eukaryotic cytosolic ribosome contains 4 molecules of RNA: 28S rRNA (25S rRNA in yeast), 5.8S rRNA, and 5S rRNA in the 60S subunit and 18S rRNA in the 40S subunit. The 18S rRNA, 5.8S rRNA, and 28S rRNA are produced by endonucleolytic and exonucleolytic processing of a single 47S precursor (pre-rRNA) (reviewed in Henras et al. 2015). Transcription of ribosomal RNA genes, processing of pre-rRNA, and assembly of precursor 60S and 40S subunits occur in the nucleolus (reviewed in Hernandez-Verdun et al. 2010), with a few late reactions occurring in the cytosol. Within the nucleolus non-transcribed DNA and inactive polymerase complexes are located in the fibrillar center, active DNA polymerase I transcription occurs at the interface between the fibrillar center and the dense fibrillar component, early processing of pre-rRNA occurs in the dense fibrillar component, and late processing of pre-rRNA occurs in the granular component (Stanek et al. 2001).
Processed ribosomal RNA contains many modified nucleotides which are generated by enzymes acting on encoded nucleotides contained in the precursor rRNA (reviewed in Boschi-Muller and Motorin 2013). The most numerous modifications are pseudouridine residues and 2'-O-methylribonucleotides. Pseudouridylation is guided by base pairing between the precursor rRNA and a small nucleolar RNA (snoRNA) in a Box C/D snoRNP (reviewed in Henras et al 2004, Yu and Meier 2014). Similarly, 2'-O-methylation is guided by base pairing between the precursor rRNA and a snoRNA in a Box H/ACA snoRNP (reviewed in Henras et al. 2004, Hamma and Ferre-D'Amare 2010). Other modifications include N(1)-methylpseudouridine, 5-methylcytosine, 7-methylguanosine, 6-dimethyladenosine, and 4-acetylcytidine. Modification of nucleotides occur as the pre-rRNA is being cleaved. However, the order of cleavage and modification steps is not clear so these two processes are presented separately here. Defects in ribosome biogenesis factors can cause disease (reviewed in Freed et al. 2010).
Mitochondrial ribosomes are completely distinct from cytoplasmic ribosomes, having different protein subunits and 12S rRNA and 16S rRNA. The mitochondrial rRNAs are encoded in the mitochondrial genome and are produced by processing of a long H strand transcript. Specific residues in the rRNAs are modified by enzymes to yield 5 different types of modified nucleotides:
References, PMID: 24490730, 15193314, 11862453, 25346433, 21956940, 19917616, 20174677, 25590339

Participating genes (sub-pathways included) (244): BMS1, BOP1, BUD23, BYSL, C1D, CSNK1D, CSNK1E, DCAF13, DDX21, DDX47, DDX49, DDX52, DHX37, DIMT1, DIS3, DKC1, EBNA1BP2, ELAC2, EMG1, ERI1, EXOSC1, EXOSC10, EXOSC2, EXOSC3, EXOSC4, EXOSC5, EXOSC6, EXOSC7, EXOSC8, EXOSC9, FASTKD2, FAU, FBL, FCF1, FTSJ3, GAR1, GNL3, HEATR1, HSD17B10, IMP3, IMP4, ISG20L2, J01866, KRR1, LAS1L, LTV1, M11167, MPHOSPH10, MPHOSPH6, MRM1, MRM2, MRM3, MT-ATP6, MT-ATP8, MT-CO1, MT-CO2, MT-CO3, MT-CYB, MT-ND1, MT-ND2, MT-ND3, MT-ND4, MT-ND4L, MT-ND5, MT-RNR1, MT-RNR2, MT-TD, MT-TF, MT-TG, MT-TH, MT-TI, MT-TK, MT-TL1, MT-TL2, MT-TM, MT-TR, MT-TS2, MT-TT, MT-TV, MT-TW, MTERF3, MTERF4, MTREX, NAT10, NGRN, NHP2, NIP7, NOB1, NOC4L, NOL11, NOL12, NOL6, NOL9, NOP10, NOP14, NOP2, NOP56, NOP58, NSUN4, NUCLEOLIN, PDCD11, PELP1, PES1, PNO1, PRORP, PWP2, RBM28, RCC1L, RCL1, RIOK1, RIOK2, RIOK3, RNA45S5, RPL10, RPL10A, RPL10L, RPL11, RPL12, RPL13, RPL13A, RPL14, RPL15, RPL17, RPL18, RPL18A, RPL19, RPL21, RPL22, RPL22L1, RPL23, RPL23A, RPL24, RPL26, RPL26L1, RPL27, RPL27A, RPL28, RPL29, RPL3, RPL30, RPL31, RPL32, RPL34, RPL35, RPL35A, RPL36, RPL36A, RPL36AL, RPL37, RPL37A, RPL38, RPL39, RPL39L, RPL3L, RPL4, RPL41, RPL5, RPL6, RPL7, RPL7A, RPL8, RPL9, RPLP0, RPLP1, RPLP2, RPP14, RPP21, RPP25, RPP30, RPP38, RPP40, RPS10, RPS11, RPS12, RPS13, RPS14, RPS15, RPS15A, RPS16, RPS17, RPS18, RPS19, RPS2, RPS20, RPS21, RPS23, RPS24, RPS25, RPS26, RPS27, RPS27A, RPS27L, RPS28, RPS29, RPS3, RPS3A, RPS4X, RPS4Y1, RPS4Y2, RPS5, RPS6, RPS7, RPS8, RPS9, RPSA, RPUSD3, RPUSD4, RRP1, RRP36, RRP7A, RRP9, SENP3, SNORD3A, SNU13, TBL3, TEX10, TFB1M, THUMPD1, TRMT10C, TRMT112, TRUB2, TSR1, TSR3, UBA52, UTP11, UTP14A, UTP14C, UTP15, UTP18, UTP20, UTP25, UTP3, UTP4, UTP6, V00589, WDR12, WDR18, WDR3, WDR36, WDR43, WDR46, WDR75, X03205, XRN2